Pathway figure: Cancer related pathways and processes that input into the Hippo pathway
Paper: The role of the Hippo pathway in human disease and tumorigenesis. Daniel A Barron, et al. Clin Transl Med. 2014;3:25-25. PMC4112623, Figure 2
Candidate Homo sapiens genes, from OCR of the figure and alias matching: NF2, MST1, MTOR, SAV1, LATS1, SHH

Caption: Schematic of cancer related pathways and processes that input into the Hippo pathway. Core mammalian Hippo pathway components are in black, and additional cancer related molecular pathways are in red.
